Meig1 (MGI:MGI:1202878)
Organism: Mus musculus
Type: Gene Ontology causal activity model

Annotated activities:
- Meig1 acts causally upstream of or within spermatogenesis [mutant phenotype: PMID 20004656]
- Meig1 acts causally upstream of or within spermatogenesis (occurs in spermatid) [mutant phenotype: PMID 23258628]
- Meig1 acts causally upstream of or within manchette assembly (occurs in spermatid) [mutant phenotype: PMID 23258628]
- Meig1 acts causally upstream of or within sperm axoneme assembly (occurs in spermatid) [mutant phenotype: PMID 23258628]
- Meig1 acts causally upstream of or within intracellular protein localization (occurs in spermatid; input Spag16; ends in manchette) [mutant phenotype: PMID 25715396]
- Meig1 has protein binding; input Spag16 [physical interaction: PMID 15328412]
- Meig1 has protein binding; input Pacrg; occurs in spermatid [physical interaction: PMID 25715396]
Other statements:
- Meig1 (located in cytosol (part of secondary spermatocyte)) [direct assay: PMID 25715396]
- Meig1 (located in manchette (part of spermatid)) [direct assay: PMID 25715396]
- Meig1 (located in nucleus) [direct assay: PMID 15328412]